MNXR205154: reaction in the MetaNetX namespace

Reaction: 1-Acylglycerol-Ld-Tg1-Pool (MNXM1563680) + ATP (MNXM3) + H2O (WATER) = monoacylglycerol 2 (MNXM1564023) + ADP (MNXM40333) + phosphate (MNXM9)
Not balanced or not checked.
Compounds:
- 1-Acylglycerol-Ld-Tg1-Pool (MNXM1563680; vmhM:HC02071), C4H7O4*, charge 0, SMILES [*]C(=O)OCC(O)CO
- ATP (MNXM3; chebi:30616), C10H12N5O13P3, charge -4, SMILES NC1=NC=NC2=C1N=CN2[C@@H]1O[C@H](COP(=O)([O-])OP(=O)([O-])OP(=O)([O-])[O-])[C@@H](O)[C@H]1O
- H2O (WATER; mnx:WATER), H2O, charge 0, SMILES [H]O[H]
- monoacylglycerol 2 (MNXM1564023; vmhM:mag_hs), C4H7O4*, charge 0, SMILES [*]C(=O)OC(CO)CO
- ADP (MNXM40333; chebi:456216), C10H12N5O10P2, charge -3, SMILES NC1=NC=NC2=C1N=CN2[C@@H]1O[C@H](COP(=O)([O-])OP(=O)([O-])[O-])[C@@H](O)[C@H]1O
- phosphate (MNXM9; chebi:43474), HO4P, charge -2, SMILES [H]OP(=O)([O-])[O-]

The same reaction in each source database:
- VMH HMR_0673: Water + ATP + 1-Acylglycerol-Ld-Tg1-Pool => h + ADP + hydrogenphosphate + monoacylglycerol 2
